Regulon: BC2903 regulon
Species: Paenibacillus sp. JDR-2
Database: RegPrecise 3
Biological process: Multidrug resistance; Multidrug efflux
Regulator family: GntR/Others
Regulator locus tag: Pjdr2_5967
Regulog: BC2903 - Bacillales
Regulator type: Transcription factor
Size: 3 genes in 1 operons
Method: comparative genomics reconstruction; positions are relative to the first gene's start codon

Regulated operons:
- BC2903-lp_2743-lp_2744. Site: TATAGTTGATTACATGAGTAACCAACCACT at -58 (score 6.7). Genes: BC2903 (Pjdr2_5967): Transcriptional regulator, GntR family; lp_2743 (Pjdr2_5968): ABC-type multidrug transport system, ATPase component; lp_2744 (Pjdr2_5969): ABC-type multidrug transport system, permease component.
